Pathway figure: Nicotinic acid de novo synthesis and salvage pathway in Saccharomyces cerevisiae
Paper: Vitamin requirements and biosynthesis in Saccharomyces cerevisiae . Thomas Perli, et al. Yeast. 2020 Apr;37(4):283-304. PMC7187267, F6
Possible Homo sapiens genes, matched automatically to the figure's text: CPSF4, NMRK1, SLC17A1, SLC25A33, MFAP1, PNMA1, IGSF9

Caption: Nicotinic acid de novo synthesis and salvage pathway in Saccharomyces cerevisiae. NAD+ is de novo synthesized from L‐tryptophan in nine catalytic steps involving the Bna enzyme family and enzymes Nma1, Nma2, and Qns1. Nicotinic acid can be imported into the cell via Tna1 and enters the NAD synthesis pathway as NaMN by catalytic activity of Npt1. Similarly, NaR can be salvaged by catalytic activity of Nrk1 to form NaMN. NaR can be also converted to nicotinic acid by Urh1 and Pnp1. Nrk1 also converts NR into NMN subsequently converted to NAD+ by Nma1 and Nma2. NR is imported by activity of Nrt1 transporter and might be used by Pnp1 or Urh1 to form nicotinamide. Alternatively, nicotinamide can be synthesized via Sir2 from NAD+. Pnc1 uses nicotinamide to form nicotinic acid. The regulators Hst1 (with aid of Rfm1 and Sum1) and Mac1 repress the expression of genes encoding Bna enzymes upon binding to NAD+ and nicotinic acid. Metabolites, proteins and negative regulators are shown in bold, blue and red respectively. NAD+, nicotinamide adenine dinucleotide; NaMN, nicotinic acid mononucleotide; NAR, nicotinamide riboside; NMN, nicotinamide nucleotide; NR, nicotinamide riboside [Colour figure can be viewed at http://wileyonlinelibrary.com]
